E2f5 (E2F transcription factor 5)
Mus musculus, PhosphoSitePlus regulatory sites

Protein type: DNA-binding; Transcription factor
UniProt: Q61502

Modified sites with a known effect (1):
- T251 phosphorylation: SQSSTSVtPQKSTMA | function: molecular association, regulation | process: cell cycle regulation; transcription, induced | protein binding: p300 (induced) | PMID 10783242
